putative aldouronate transport system substrate-binding protein
KEGG ortholog K17318
Symbol: lplA

Pathways:
  ABC transporters (map02010)

Functional classification:
  KEGG Orthology (KO) > Brite Hierarchies > Protein families: signaling and cellular processes > Transporters
  Transporters > ABC transporters, prokaryotic type > Saccharide, polyol, and lipid transporters > Putative aldouronate transporter

Genes in model organisms:
  Bacillus subtilis subsp. subtilis 168: lplA

Cross-references:
  COG: COG1653
  TC: 3.A.1.1.9 3.A.1.1.29

References:
  Chow V et al. Structure, function, and regulation of the aldouronate utilization gene cluster from Paenibacillus sp. strain JDR-2. J Bacteriol 189:8863-70 (2007) doi:10.1128/JB.01141-07
